(L-prolyl)adenylate (cpd32461) in ModelSEED biochemistry

formula C15H21N6O8P, charge 0, mass 444.34; SMILES Nc1ncnc2c1ncn2[C@@H]1O[C@H](COP(=O)([O-])OC(=O)[C@@H]2CCC[NH2+]2)[C@@H](O)[C@H]1O; InChIKey KQFKHTAASHMYDJ-TWBCTODHSA-N

Synonyms: L-prolyl-AMP; L-prolyl-adenylate

MetaCyc CPD-20571

Consumed in:
- ACP + (L-prolyl)adenylate <=> AMP + H+ + PltL-L-proline (rxn41072)
- ACP + (L-prolyl)adenylate <=> AMP + H+ + Peptidyl-Carrier-Protein-L-proline (rxn42198)
- PPi + (L-prolyl)adenylate => ATP + L-Proline (rxn43042)
- (L-prolyl)adenylate + a holo-[CloN5 prolyl-carrier protein] <=> AMP + H+ (rxn58253)